UMP biosynthesis via de novo pathway in Synechococcus sp. (strain JA-3-3Ab) (Cyanobacteria bacterium Yellowstone A-Prime)

Class: Pyrimidine metabolism

Sub-pathway: (S)-dihydroorotate from bicarbonate
Step 2 of 3: Aspartate carbamoyltransferase catalytic subunit, gene pyrB (CYA_1730), UniProt Q2JTU8, EC 2.1.3.2
  carbamoyl phosphate + L-aspartate = N-carbamoyl-L-aspartate + phosphate + H(+) [RHEA:20013]
  Evidence for the pathway: by sequence model

Sub-pathway: orotate from (S)-dihydroorotate (quinone route)
Step 1 of 1: Dihydroorotate dehydrogenase (quinone), gene pyrD (CYA_2620), UniProt Q2JRL7, EC 1.3.5.2
  (S)-dihydroorotate + a quinone = orotate + a quinol [RHEA:30187]
  Cofactors: FMN
  Location: Cell membrane; Peripheral membrane protein
  Evidence for the pathway: by sequence model

Sub-pathway: UMP from orotate
Step 2 of 2: Orotidine 5'-phosphate decarboxylase, gene pyrF (CYA_1712), UniProt Q2JTW6, EC 4.1.1.23
  orotidine 5'-phosphate + H(+) = UMP + CO2 [RHEA:11596]
  Evidence for the pathway: by sequence model
